Regulon: PhnR regulon
Species: Caulobacter sp. K31
Database: RegPrecise 3
Biological process: Phosphonate utilization; 2-aminoethylphosphonate utilization
Regulator family: GntR/Others
Regulator locus tag: Caul_2986
Regulog: PhnR - Caulobacterales
Regulator type: Transcription factor
Regulation mode: repressor
Size: 11 genes in 4 operons
Method: comparative genomics reconstruction; positions are relative to the first gene's start codon

Regulated operons:
Operon COG3511-COG4341
  Sites: CAACTGGATCAGACCACTGA at -115 (score 3.9); ATTTTGGTCTATACCAGAAT at -39 (score 5.9)
  COG3511 (Caul_2987): phospholipase C, phosphocholine-specific
  COG4341 (Caul_2988): Predicted HD phosphohydrolase
Operon Cseg_3202
  Site: GATTTGGTCTAGACCAGAAC at -40 (score 5.4)
  Cseg_3202 (Caul_2985): conserved membrane protein, probable transporter
Operon phnR
  Site: ATTCTGGTATAGACCAAAAT at -165 (score 6.4)
  phnR (Caul_2986): 2-aminoethylphosphonate uptake and metabolism regulator, GntR family
Operon omp-Cseg_3211-Cseg_3210-Cseg_3209-Cseg_3208-Cseg_3207-phnX
  Site: CAACTGGTTCATACCAGTTG at -35 (score 5.2)
  omp (Caul_2995): TonB-dependent receptor
  Cseg_3211 (Caul_2994): hypothetical protein
  Cseg_3210 (Caul_2993): aspartyl/asparaginyl beta-hydroxylase
  Cseg_3209 (Caul_2992): TPR repeat-containing protein
  Cseg_3208 (Caul_2991): aspartyl/asparaginyl beta-hydroxylase
  Cseg_3207 (Caul_2990): FAD dependent oxidoreductase
  phnX (Caul_2989): Phosphonoacetaldehyde hydrolase (EC 3.11.1.1)
